GMP biosynthesis in Phenylobacterium zucineum (strain HLK1)

Class: Purine metabolism

Sub-pathway: GMP from XMP (L-Gln route)
Step 1 of 1: GMP synthase [glutamine-hydrolyzing], gene guaA (PHZ_c1417), UniProt B4R9R7, EC 6.3.5.2
  XMP + L-glutamine + ATP + H2O = GMP + L-glutamate + AMP + diphosphate + 2 H(+) [RHEA:11680]
  Evidence for the pathway: by sequence model
